A drug

## Properties
Formula: C25H32N4O2S. HCl
Exact mass: 488.2013
Mol weight: 489.0731

## Efficacy
Antipsychotic

The drug described above: Tioperidone hydrochloride (USAN)
KEGG drug D02687

## Comment
Risperidone derivative

## Cross-references
CAS: 52618-68-5
PubChem: 17396856
LigandBox: D02687
NIKKAJI: J244.395C
